Alanine transaminase (Si:ch211-217a12.1, si:ch211-217a12.1, UniProt A0A0R4IKG8)

Organism: not recorded

Reactions catalysed:
L-Alanine + Oxoglutaric acid => Pyruvic acid + L-Glutamic acid